Relations of Homo sapiens ZFPM1 in Comparative Toxicogenomics Database, through Pathway Commons
This database curates links between chemicals and genes. Its gene-to-gene pairs are inferred by rule, often only because both genes are linked to the same chemical, so the cited papers may not show a direct effect.

ZFPM1 has its expression controlled by PPARA [PMID 19710929]; THPO.
ZFPM1 is affected by Anagrelide [PMID 20586925]; Arsenic [PMID 25304211, 33149232]; FR900359 [PMID 37730182]; Resveratrol [PMID 23557933]; aflatoxin B1 [PMID 30157460]; anagrelide [PMID 20586925]; atrazine [PMID 22378314]; benzo[a]pyrene [PMID 27901495, 30157460]; bisphenol A [PMID 31601247]; bortezomib [PMID 20977926]; caffeine [PMID 35688186]; coumestrol [PMID 19167446]; diazinon [PMID 22964155]; dicrotophos [PMID 28302478]; disodium selenite [PMID 18175754]; doxorubicin [PMID 16243910, 29803840]; methyl methanesulfonate [PMID 23649840]; paracetamol [PMID 22230336, 29067470]; pirinixic acid [PMID 19710929]; sodium arsenite [PMID 34032870]; thapsigargin [PMID 22378314]; triclosan [PMID 30510588]; valproic acid [PMID 29154799].
ZFPM1 is in a complex with GATA1.